EC 3.2.1.182, 4-hydroxy-7-methoxy-3-oxo-3,4-dihydro-2H-1,4-benzoxazin-2-yl glucoside beta-D-glucosidase (SABIO-RK enzyme)
Other names: DIMBOA glucosidase; DIMBOAGlc hydrolase
Class: Hydrolases > Glycosidases > Hydrolysing O-glycosyl compounds

Reactions measured:
- H2O + DIMBOA glucoside <-> beta-D-Glucose + DIMBOA
- H2O + DIBOA glucoside <-> beta-D-Glucose + DIBOA